MNXR171423: reaction in the MetaNetX namespace

Reaction: diphosphate (MNXM11) + (R,R)-chrysanthemol (MNXM747396) = (R,R)-chrysanthemyl diphosphate (MNXM735087) + H2O (WATER)
Mass and charge balanced.
Compounds:
- diphosphate (MNXM11; chebi:33019), HO7P2, charge -3, SMILES [H]OP(=O)([O-])OP(=O)([O-])[O-]
- (R,R)-chrysanthemol (MNXM747396; chebi:143898), C10H18O, charge 0, SMILES CC(C)=C[C@@H]1[C@@H](CO)C1(C)C
- (R,R)-chrysanthemyl diphosphate (MNXM735087; chebi:58819), C10H17O7P2, charge -3, SMILES CC(C)=C[C@@H]1[C@@H](COP(=O)([O-])OP(=O)([O-])[O-])C1(C)C
- H2O (WATER; mnx:WATER), H2O, charge 0, SMILES [H]O[H]

The same reaction in each source database:
- MetaCyc RXN-20921: (R,R)-chrysanthemyl diphosphate + H2O => (R,R)-chrysanthemol + diphosphate
- Rhea 60024: (R,R)-chrysanthemyl diphosphate + H2O = (R,R)-chrysanthemol + diphosphate
